Organism: Homo sapiens

Regulation collected from pathway and interaction resources:
ESR2 (Estrogen receptor beta) regulates transcription of [this gene product] [PAZAR; PMID 21235772]
Binding partners, no direction known: MED10 [HINT, SPIKE; PMID 12584197, 14576168, 14638676, 15175163, 24882805, 33961781, 35271311, 17145710]; MED14 [HINT, SPIKE; PMID 33961781, 35271311, 17145710]; MED17 [HINT, IntAct; PMID 15989967, 24882805, 33707221, 33902107, 33958484, 33961781, 35271311, 36201575]; MED19 [HINT, SPIKE; PMID 14576168, 15175163, 21729782, 33961781, 35271311, 17145710]; MED20 [HINT, HPRD, HuRI, IntAct; PMID 12584197, 15989967, 25281560, 33707221, 33902107, 33958484, 33961781, 35271311, 36201575, 25416956, 31515488, 32296183]; MED22 [HINT, IntAct; PMID 24882805, 33707221, 33902107, 33958484, 33961781, 35271311, 36201575]; MED26 [HINT, SPIKE; PMID 15175163, 21729782, 33961781, 17145710]; MED29 [HINT, IntAct, SPIKE; PMID 14576168, 14638676, 15175163, 24882805, 33961781, 35271311, 17145710]; MED31 [HINT, HPRD; PMID 14576168, 14638676, 33961781, 35271311]; MED4 [BioGRID, HINT; PMID 18250152, 25281560, 33961781, 35271311]; MED6 [HINT, IntAct; PMID 24882805, 33961781]; MED9 [HINT, HPRD, SPIKE; PMID 14638676, 15175163, 33961781, 35271311, 17145710]

Intercellular roles and location: intracellular

Target: MED18
Identifier: Q9BUE0
Protein name: Mediator of RNA polymerase II transcription subunit 18